MNXR95330: Acyl-CoA: diacylglycerol acyltransferase (18:3(5Z,9Z,12Z))

Reaction: 1,2-Diacyl-sn-glycerol (1-hexadecanoyl,2-(9Z)-octadecenoyl, 16:0/18:1(9Z)) (MNXM145574) + Pinolenyl-coa (MNXM145692) = Triacylglycerol (16:0/18:1(9Z)/18:3(5Z,9Z,12Z)) (MNXM146634) + CoA (MNXM727276)
Not balanced or not checked.

The same reaction in each source database:
- BiGG ACOADAGAT1601819Z1835Z9Z12Z (Acyl-CoA: diacylglycerol acyltransferase (18:3(5Z,9Z,12Z))): Coenzyme A + Triacylglycerol (16:0/18:1(9Z)/18:3(5Z,9Z,12Z)) = 1,2-Diacyl-sn-glycerol (1-hexadecanoyl,2-(9Z)-octadecenoyl, 16:0/18:1(9Z)) + Pinolenyl-coa
- ModelSEED rxn34809 (acyl-CoA: diacylglycerol acyltransferase (18:3(5Z,9Z,12Z)); R_ACOADAGAT1601819Z1835Z9Z12Z): 1,2-Diacyl-sn-glycerol (1-hexadecanoyl,2-(9Z)-octadecenoyl, 16:0/18:1(9Z)) + pinolenyl-coa = CoA + Triacylglycerol (16:0/18:1(9Z)/18:3(5Z,9Z,12Z))
